MNXR119538: (R)-2-hydroxyacid dehydrogenase

Reaction: NAD(P) + (2R)-3-sulfolactate = NAD(P)H + 3-sulfopyruvate
Not balanced or not checked.
Compounds:
- NAD(P) (MNXM137; metacycM:NAD-P-OR-NOP), C21H25N7O14P2*, charge -1, SMILES [*]O[C@@H]1[C@H](O)[C@@H](COP(=O)([O-])OP(=O)([O-])OC[C@H]2O[C@@H]([N+]3=CC=CC(C(N)=O)=C3)[C@H](O)[C@@H]2O)O[C@H]1N1C=NC2=C(N)N=CN=C21
- (2R)-3-sulfolactate (MNXM530; chebi:58738), C3H4O6S, charge -2, SMILES O=C([O-])[C@@H](O)CS(=O)(=O)[O-]
- NAD(P)H (MNXM162231; metacycM:NADH-P-OR-NOP), C21H26N7O14P2*, charge -2, SMILES [*]O[C@@H]1[C@H](O)[C@@H](COP(=O)([O-])OP(=O)([O-])OC[C@H]2O[C@@H](N3C=CCC(C(N)=O)=C3)[C@H](O)[C@@H]2O)O[C@H]1N1C=NC2=C1N=CN=C2N
- 3-sulfopyruvate (MNXM594; chebi:57940), C3H2O6S, charge -2, SMILES O=C([O-])C(=O)CS(=O)(=O)[O-]
EC numbers: 1.1.1.272 (D-2-hydroxyacid dehydrogenase (NADP(+))); 1.1.1.375 (L-2-hydroxycarboxylate dehydrogenase [NAD(P)(+)])

The same reaction in each source database:
- MetaCyc RXN-15670: (2R)-3-sulfolactate + NAD(P)+ <=> 3-sulfopyruvate + NAD(P)H + H+
- ModelSEED rxn16881 ((R)-2-hydroxyacid dehydrogenase; (R)-2-hydroxyacid:NAD(P)+ oxidoreductase; (R)-sulfolactate dehydrogenase; (R)-sulfolactate:NAD(P)+ oxidoreductase; 1.1.1.272-RXN.c; ComC; L-sulfolactate dehydrogenase): (2R)-3-Sulfolactate + NAD-P-OR-NOP = H+ + 3-Sulfopyruvate + NADH-P-OR-NOP
